The role of ubiquitylation in immune defence and pathogen evasion
The role of ubiquitylation in immune defence and pathogen evasion. Xiaomo Jiang, et al. Nat Rev Immunol. ;12(1):10.1038/nri3111. PMC3864900, F5

MARCH1 (membrane-associated RING-CH 1)-mediated ubiquitylation of MHC class II molecules promotes their endolysosomal degradation, thus controlling the level of cell-surface expression of MHC class II molecules. MHC class I expression is regulated by the endoplasmic reticulum (ER)-associated degradation pathway and by endolysosomal degradation, both of which are controlled by ubiquitylation. MHC class I ubiquitylation can be mediated by viral E3 ligases, such as modulator of immune response (MIR) proteins, or by cellular E3 enzymes, such as HMG-CoA reductase degradation 1 (HRD1). Other cellular E3 ligases can be exploited by viral proteins; for example, the TRC8-mediated ubiquitylation of MHC class I molecules is induced by the human cytomegalovirus (HCMV) protein US2.

Possible Homo sapiens genes, matched automatically to the figure's text: HLA-C, MARCHF1, SYVN1, RNF139, RPSA, USH2A
